Caption: Ang-II induces oxidative stress, inflammation and vascular disease via AT1R. Consequently, it causes accumulation of amyloid-β resulting Alzheimer’s disease. However, AT2 R signaling produces beneficial effect including learning and memory. ARBs inhibit AT1R signaling and this shifts the action of Ang-II toward the beneficial pathway (AT2R signaling). ACEIs, Angiotensin converting enzyme inhibitors; ARBs, Angiotensin Receptor blockers; AT1R, Angiotensin 1 Receptor; AT2R, Angiotensin 2 Receptor; Aβ, Amyloid-β; -, negative outcome or blockage; +, positive outcome.
Paper: Targeting Renin–Angiotensin System Against Alzheimer’s Disease. Abadi Kahsu Gebre, et al. Front Pharmacol. 2018;9:440. PMC5937164, F1
Pathway figure: Ang-II induces oxidative stress, inflammation and vascular disease via AT1R
